A KEGG ortholog group

## Pathways
Viral replication (map03240)

## Functional classification
KEGG Orthology (KO) > Brite Hierarchies > Viral protein families > Viral proteins
Enzymes > 5. Isomerases > 5.6  Isomerases altering macromolecular conformation > 5.6.2  Enzymes altering nucleic acid conformation > 5.6.2.3  DNA 5'-3' helicase
Viral proteins > dsDNA viruses (phages) > Escherichia phage

Name of this ortholog: Straboviridae DNA replication helicase
KEGG ortholog K18947
Symbol: gp41
EC: 5.6.2.3

## Cross-references
GO: 0003678

## References
Delagoutte E and von Hippel PH. Mechanistic studies of the T4 DNA (gp41) replication helicase: functional interactions of the C-terminal Tails of the helicase subunits with the T4 (gp59) helicase loader protein. J Mol Biol 347:257-75 (2005) doi:10.1016/j.jmb.2005.01.036
